Ortholog: nuclear receptor coactivator 7
KEGG ortholog K25442
Symbol: NCOA7

Pathways:
Lysosome (map04142)

Functional classification:
KEGG Orthology (KO) > Brite Hierarchies > Protein families: genetic information processing > Membrane trafficking
Membrane trafficking > Endocytosis > Others > Others

Genes in model organisms:
Homo sapiens (human): NCOA7
Mus musculus (house mouse): Ncoa7
Drosophila melanogaster (fruit fly): mtd
Caenorhabditis elegans (nematode): lmd-3
Rattus norvegicus (rat): Ncoa7
Danio rerio (zebrafish): si:ch211-15d5.11, ncoa7b

Cross-references:
TC: 8.A.126.1.1

References:
Shao W et al. ERAP140, a conserved tissue-specific nuclear receptor coactivator. Mol Cell Biol 22:3358-72 (2002) doi:10.1128/MCB.22.10.3358-3372.2002
